Degradation of NF-kappa-B inhibitor, CACT

Organism: Drosophila melanogaster
Source: Reactome R-DME-209406

Spatzle (SPZ) dimer binding leads to Toll (TL) receptor homodimerisation and activation.
Evidence (PubMed): 15229471, 15199954

Parent pathway: Toll pathway
Child pathways:
- Activated PLL kinase is autophosphorylated in the TL receptor 'signalling complex' (followed by: DL and DIF homodimers bind to TUB and phosphorylated PLL in the TL receptor 'signalling complex')
- DL and DIF homodimers bind to TUB and phosphorylated PLL in the TL receptor 'signalling complex' (followed by: DL and DIF homodimers complexed with CACT are all phosphorylated in the TL receptor 'signalling complex')
- DL and DIF homodimers complexed with CACT are all phosphorylated in the TL receptor 'signalling complex' (followed by: Phosphorylated CACT, DL and DIF homodimers dissociate from the TL receptor 'signalling complex')
- Phosphorylated CACT, DL and DIF homodimers dissociate from the TL receptor 'signalling complex'

Steps in order:

Reaction 1: Phosphorylated CACT is degraded in the cytosol
Phospho DL/DIF dimer:Phospho CACT -> Phospho DL/DIF dimer
Compartment: cytosol
Catalysed by: 26S proteasome, endopeptidase activity
In humans, the Cactus (CACT) orthologue IkappaB is polyubiquitinated by the beta-TrCP E3 ubiquitin ligase containing complex. This marks it for degradation by the 26S proteosome. It is believed that CACT is degraded in a similar manner, however, a Drosophila E3 ubiquitin ligase that acts in the Toll pathway has yet to be identified. The obvious candidate, the closest beta-TrCP orthologue Slimb (SLMB) has produced contradictory evidence on whether it participates in the Toll pathway (Spencer et al., 1999; Leulier et al., 2003).
Where:
  Phospho DL/DIF dimer:Phospho CACT = complex of Phospho CACT, Phospho DL/DIF dimer
  Phospho CACT: with O-phospho-L-serine
  Phospho DL/DIF dimer = any of Phospho DL dimer, Phospho DIF dimer
  Phospho DL dimer = complex of 2 Phospho DL
  Phospho DL: with O-phospho-L-serine at 317
  Phospho DIF dimer = complex of 2 Phospho DIF
  Phospho DIF: with O-phospho-L-serine at 348
  26S proteasome = complex of DOX-A2 (Rpn3), PROSMA5 (Prosalpha5), RPN2, RPN5, PROS26.4 (Rpt2), RPT1, RPN6, RPN11, RPT4, RPN1, PROS35 (Prosalpha6), PROSbeta5, PROSbeta3, CG13779 (Sem1), PROS25 (Prosalpha2), PROSalpha7, CG12000 (Prosbeta7), RPN9, PROS45 (Rpt6), PROSbeta2, MOV34 (Rpn8), UCH-L3 (Uch-L5), RPT3, CG5384 (Usp14), PROS26 (Prosbeta6), TBP-1 (Rpt5), PROS28.1 (Prosalpha4), I(2)05070 (Prosbeta1), CG17331 (Prosbeta4), RPN7, MND, PROSalpha6 (Prosalpha1), PROS54 (Rpn10), RPN12
Evidence (PubMed): 12973300, 8948598, 7705656, 9025065, 9990853, 9553105
Follows, from another pathway: Phosphorylated CACT and DL/DIF dimer dissociate from the TL:MYD88:TUB:PLL 'signalling complex' (in Phosphorylated CACT, DL and DIF homodimers dissociate from the TL receptor 'signalling complex'); Phosphorylated CACT and DL dimer dissociate from the TL:WEK:MYD88:TUB:PLL 'signalling complex' (in Phosphorylated CACT, DL and DIF homodimers dissociate from the TL receptor 'signalling complex')
Leads on, in another pathway, to: Phosphorylated DL/DIF dimer transports from the cytosol to the nucleus (in Transcriptional activtion by phosphorylated DL/DIF dimer)

Genes (sub-pathways included) (43): Dif, Myd88, Prosalpha1, Prosalpha2, Prosalpha4, Prosalpha5, Prosalpha6, Prosalpha7, Prosbeta1, Prosbeta2, Prosbeta3, Prosbeta4, Prosbeta5, Prosbeta6, Prosbeta7, Rpn1, Rpn10, Rpn11, Rpn12, Rpn2, Rpn3, Rpn5, Rpn6, Rpn7, Rpn8, Rpn9, Rpt1, Rpt2, Rpt3, Rpt4, Rpt5, Rpt6, Sem1, Tl, Uch-L5, Usp14, cact, dl, mnd, pll, spz, tub, wek